# Targets of MCM1

Organism: Saccharomyces cerevisiae S288C
Source: Saccharomyces Genome Database

Targets (58):
- SNR84 (snR84), ncRNA: chromatin immunoprecipitation-chip
- YNCP0017C (tK(UUU)P), tRNA-Lys: chromatin immunoprecipitation-chip
- CLN3 (YAL040C), cyclin CLN3: chromatin immunoprecipitation-chip
- KIN3 (YAR018C), serine/threonine protein kinase KIN3: chromatin immunoprecipitation-chip
- NUR1 (YDL089W), Nur1p: chromatin immunoprecipitation-chip
- RAM1 (YDL090C), protein farnesyltransferase: chromatin immunoprecipitation-chip
- SWI5 (YDR146C), DNA-binding transcription factor SWI5: chromatin immunoprecipitation-chip
- EKI1 (YDR147W), bifunctional choline kinase/ethanolamine kinase EKI1: chromatin immunoprecipitation-chip
- RVB1 (YDR190C), RuvB family ATP-dependent DNA helicase pontin: chromatin immunoprecipitation-chip
- HST4 (YDR191W), NAD-dependent histone deacetylase HST4: chromatin immunoprecipitation-chip
- HLR1 (YDR528W), Hlr1p: chromatin immunoprecipitation-chip
- SWI4 (YER111C), SBF complex DNA-binding subunit SWI4: chromatin immunoprecipitation-chip
- LSM4 (YER112W), U6 snRNA complex subunit LSM4: chromatin immunoprecipitation-chip
- YER158C, uncharacterized protein: chromatin immunoprecipitation-chip
- STE2 (YFL026W), alpha-factor pheromone receptor STE2: chromatin immunoprecipitation-chip
- GYP8 (YFL027C), GTPase-activating protein GYP8: chromatin immunoprecipitation-chip
- ALK1 (YGL021W), protein kinase ALK1: chromatin immunoprecipitation-chip
- TFC4 (YGR047C), transcription factor TFIIIC subunit TFC4: chromatin immunoprecipitation-chip
- UFD1 (YGR048W), polyubiquitin-binding protein UFD1: chromatin immunoprecipitation-chip
- DBF2 (YGR092W), serine/threonine-protein kinase DBF2: chromatin immunoprecipitation-chip
- GPA1 (YHR005C), guanine nucleotide-binding protein subunit alpha: chromatin immunoprecipitation-chip
- SFB3 (YHR098C), Sfb3p: chromatin immunoprecipitation-chip
- TRA1 (YHR099W), histone acetyltransferase TRA1: chromatin immunoprecipitation-chip
- MTC6 (YHR151C), Mtc6p: chromatin immunoprecipitation-chip
- SPO12 (YHR152W), Spo12p: chromatin immunoprecipitation-chip
- POG1 (YIL122W), Pog1p: chromatin immunoprecipitation-chip
- SIM1 (YIL123W), putative glucosidase SIM1: chromatin immunoprecipitation-chip
- IRC8 (YJL051W), Irc8p: chromatin immunoprecipitation-chip
- HSP150 (YJL159W), heat shock protein HSP150: chromatin immunoprecipitation-chip
- PIR5 (YJL160C), beta-1,3-glucan linked protein: chromatin immunoprecipitation-chip
- CDC6 (YJL194W), AAA family ATPase CDC6: chromatin immunoprecipitation-chip
- ELO1 (YJL196C), fatty acid elongase ELO1: chromatin immunoprecipitation-chip
- JSN1 (YJR091C), Jsn1p: chromatin immunoprecipitation-chip
- BUD4 (YJR092W), Bud4p: chromatin immunoprecipitation-chip
- CBT1 (YKL208W), Cbt1p: chromatin immunoprecipitation-chip
- STE6 (YKL209C), ATP-binding cassette a-factor transporter STE6: chromatin immunoprecipitation-chip
- UTH1 (YKR042W), SUN family protein UTH1: chromatin immunoprecipitation-chip
- ATG26 (YLR189C), sterol 3-beta-glucosyltransferase: chromatin immunoprecipitation-chip
- MMR1 (YLR190W), Mmr1p: chromatin immunoprecipitation-chip
- PIG1 (YLR273C), protein phosphatase regulator PIG1: chromatin immunoprecipitation-chip
- MCM5 (YLR274W), MCM DNA helicase complex subunit MCM5: chromatin immunoprecipitation-chip
- SUR7 (YML052W), Sur7p: chromatin immunoprecipitation-chip
- YML053C, uncharacterized protein: chromatin immunoprecipitation-chip
- CDC5 (YMR001C), polo kinase CDC5: chromatin immunoprecipitation-chip
- YMR001C-A, uncharacterized protein: chromatin immunoprecipitation-chip
- MIX17 (YMR002W), Mix17p: chromatin immunoprecipitation-chip
- YMR253C, uncharacterized protein: chromatin immunoprecipitation-chip
- GFD1 (YMR255W), Gfd1p: chromatin immunoprecipitation-chip
- MSG5 (YNL053W), tyrosine/serine/threonine protein phosphatase MSG5: chromatin immunoprecipitation-chip
- OCA2 (YNL056W), Oca2p: chromatin immunoprecipitation-chip
- YNL058C, uncharacterized protein: chromatin immunoprecipitation-chip
- YGP1 (YNL160W), Ygp1p: chromatin immunoprecipitation-chip
- PCL1 (YNL289W), Pcl1p: chromatin immunoprecipitation-chip
- CLA4 (YNL298W), serine/threonine protein kinase CLA4: chromatin immunoprecipitation-chip
- MSA1 (YOR066W), Msa1p: chromatin immunoprecipitation-chip
- MRD1 (YPR112C), RNA-binding ribosome biosynthesis protein MRD1: chromatin immunoprecipitation-chip
- PIS1 (YPR113W), CDP-diacylglycerol--inositol 3-phosphatidyltransferase: chromatin immunoprecipitation-chip
- CLB2 (YPR119W), B-type cyclin CLB2: chromatin immunoprecipitation-chip

Regulator gene: YMR043W, transcription factor MCM1
